DCAF11: innate immunity interactions
Curated in InnateDB. Organism: Homo sapiens.

- CUL4A interacts with DCAF11 (physical association). affinity chromatography technology, PMID 16964240; affinity chromatography technology, PMID 19295130; affinity chromatography technology, PMID 21145461; affinity chromatography technology, PMID 17079684; anti tag coimmunoprecipitation, epithelial cell, embryonic kidney cell line, PMID 21145461
- DCAF11 interacts with NEDD8 (physical association). affinity chromatography technology, PMID 21145461; affinity chromatography technology, PMID 18247557; anti tag coimmunoprecipitation, epithelial cell, embryonic kidney cell line, PMID 21145461